MNXR160948: Phospholipase A2 (22:6(4Z,7Z,10Z,13Z,16Z,19Z)/18:3(6Z,9Z,12Z)) (phosphatidylethanolamine)

Reaction: 1-22:6(4Z,7Z,10Z,13Z,16Z,19Z)-2-lysophosphatidylethanolamine (MNXM1091658) + (6Z,9Z,12Z)-octadecatrienoate (MNXM3995) = Phosphatidylethanolamine(22:6(4Z,7Z,10Z,13Z,16Z,19Z)/18:3(6Z,9Z,12Z)) (MNXM1093918) + H2O (WATER)
Not balanced or not checked.
Compounds:
- 1-22:6(4Z,7Z,10Z,13Z,16Z,19Z)-2-lysophosphatidylethanolamine (MNXM1091658; biggM:1agpe226)
- (6Z,9Z,12Z)-octadecatrienoate (MNXM3995; chebi:32391), C18H29O2, charge -1, SMILES CCCCC/C=C\C/C=C\C/C=C\CCCCC(=O)[O-]
- Phosphatidylethanolamine(22:6(4Z,7Z,10Z,13Z,16Z,19Z)/18:3(6Z,9Z,12Z)) (MNXM1093918; biggM:pe226n3183n6)
- H2O (WATER; mnx:WATER), H2O, charge 0, SMILES [H]O[H]

The same reaction in each source database:
- BiGG PLA2PE_DHA_GLNA_c (Phospholipase A2 (22:6(4Z,7Z,10Z,13Z,16Z,19Z)/18:3(6Z,9Z,12Z)) (phosphatidylethanolamine)): H+ + Gamma-linolenic acid + 1-22:6(4Z,7Z,10Z,13Z,16Z,19Z)-2-lysophosphatidylethanolamine = H2O H2O + Phosphatidylethanolamine(22:6(4Z,7Z,10Z,13Z,16Z,19Z)/18:3(6Z,9Z,12Z))
